alginate degradation locus of Bacteroides clarus YIT 12056 (PUL0736)
============================================================

Experimentally studied polysaccharide utilization locus (dbCAN-PUL).
Substrate: alginate
Direction: degradation
Organism: Bacteroides clarus YIT 12056
Genome: NZ_GL882595.1, 202523-218248
Loci: HMPREF9445_RS08890-HMPREF9445_RS08935 (HMPREF9445_01939-HMPREF9445_01948)
Evidence: RNA-seq, RT-QPCR, enzyme activity assay, thin-layer chromatography, western blot, recombinant protein expression, DSS-induced mouse colitis model
PMID: 38563787
CAZyme families: CE20,PL17_2|PL17,PL6|PL6_1
Paper: Alginate oligosaccharide assimilation by gut microorganisms and the potential role in gut inflammation alleviation. 38563787, Appl Environ Microbiol. 2024 May 21;90(5):e0004624. doi: 10.1128/aem.00046-24. Epub 2024 Apr 2.

Dietary fiber metabolism by gut microorganisms plays important roles in host physiology and health. Alginate, the major dietary fiber of daily diet seaweeds, is drawing more attention because of multiple biological activities. To advance the understanding of alginate assimilation mechanism in the gut, we show the presence of unsaturated alginate oligosaccharides (uAOS)-specific alginate utilization loci (AUL) in human gut microbiome. As a representative example, a working model of the AUL from the gut microorganism Bacteroides clarus was reconstructed from biochemistry and transcriptome data. The fermentation of resulting monosaccharides through Entner-Doudoroff pathway tunes the metabolism of short-chain fatty acids and amino acids. Furthermore, we show that uAOS feeding protects the mice against dextran sulfate sodium-induced acute colitis probably by remodeling gut microbiota and metabolome. IMPORTANCE: Alginate has been included in traditional Chinese medicine and daily diet for centuries. Recently discovered biological activities suggested that alginate-derived alginate oligosaccharides (AOS) might be an active ingredient in traditional Chinese medicine, but how these AOS are metabolized in the gut and how it affects health need more information. The study on the working mechanism of alginate utilization loci (AUL) by the gut microorganism uncovers the role of unsaturated alginate oligosaccharides (uAOS) assimilation in tuning short-chain fatty acids and amino acids metabolism and demonstrates that uAOS metabolism by gut microorganisms results in a variation of cell metabolites, which potentially contributes to the physiology and health of gut.

Genes in order:

HMPREF9445_RS08890, 1-714 (-): transcription factor, GntR,DBD-SUPERFAMILY + 0039384
HMPREF9445_RS08895, 935-1891 (+): 2-hydroxyacid dehydrogenase family protein
HMPREF9445_RS08900, 1966-2718 (-): SDR family NAD(P)-dependent oxidoreductase
HMPREF9445_RS08905, 2751-4217 (-): transporter, TC 2.A.1.14.25
HMPREF9445_RS08910, 4223-4567 (-): cupin domain-containing protein
HMPREF9445_RS08915, 4599-6761 (-): CAZyme, PL17_2 + PL17
HMPREF9445_RS08920, 7267-10374 (+): transporter, TC 1.B.14.6.1
HMPREF9445_RS08925, 10393-11838 (+): transporter, TC 8.A.46.1.2
HMPREF9445_RS08930, 11844-13424 (+): CAZyme, CE20
HMPREF9445_RS08935, 13453-15726 (+): CAZyme, PL6 + PL6_1